RHEA:19089: uroporphyrinogen III + S-adenosyl-L-methionine = precorrin-1 + S-adenosyl-L-homocysteine + H(+)

Left side:
- uroporphyrinogen III [uroporphyrinogen III(8−)]: CHEBI:57308; formula C40H36N4O16, charge -8; SMILES O=C([O-])CCc1c2[nH]c(c1CC(=O)[O-])Cc1[nH]c(c(CC(=O)[O-])c1CCC(=O)[O-])Cc1[nH]c(c(CC(=O)[O-])c1CCC(=O)[O-])Cc1[nH]c(c(CCC(=O)[O-])c1CC(=O)[O-])C2
- S-adenosyl-L-methionine [S-adenosyl-L-methionine zwitterion]: CHEBI:59789; formula C15H23N6O5S, charge 1; SMILES C[S+](CC[C@H]([NH3+])C(=O)[O-])C[C@H]1O[C@@H](n2cnc3c(N)ncnc32)[C@H](O)[C@@H]1O
Right side:
- precorrin-1 [precorrin-1(8−)]: CHEBI:58893; formula C41H38N4O16, charge -8; SMILES C[C@@]1(CC(=O)[O-])/C2=C/c3[nH]c(c(CCC(=O)[O-])c3CC(=O)[O-])Cc3[nH]c(c(CC(=O)[O-])c3CCC(=O)[O-])Cc3[nH]c(c(CC(=O)[O-])c3CCC(=O)[O-])CC(=N2)[C@H]1CCC(=O)[O-]
- S-adenosyl-L-homocysteine [S-adenosyl-L-homocysteine zwitterion]: CHEBI:57856; formula C14H20N6O5S, charge 0; SMILES Nc1ncnc2c1ncn2[C@@H]1O[C@H](CSCC[C@H]([NH3+])C(=O)[O-])[C@@H](O)[C@H]1O
- H(+) [hydron]: CHEBI:15378; formula H, charge 1; SMILES [H+]
Reaction SMILES (left to right): O=C([O-])CCC1=C2CC3=C(CCC(=O)[O-])C(CC(=O)[O-])=C(CC4=C(CC(=O)[O-])C(CCC(=O)[O-])=C(CC5=C(CC(=O)[O-])C(CCC(=O)[O-])=C(CC(=C1CC(=O)[O-])N2)N5)N4)N3.C[S+](CC[C@H]([NH3+])C(=O)[O-])C[C@H]1O[C@@H](N2C=NC3=C2N=CN=C3N)[C@H](O)[C@@H]1O>>C[C@@]1(CC(=O)[O-])/C2=C/C3=C(CC(=O)[O-])C(CCC(=O)[O-])=C(CC4=C(CCC(=O)[O-])C(CC(=O)[O-])=C(CC5=C(CCC(=O)[O-])C(CC(=O)[O-])=C(CC(=N2)[C@H]1CCC(=O)[O-])N5)N4)N3.NC1=NC=NC2=C1N=CN2[C@@H]1O[C@H](CSCC[C@H]([NH3+])C(=O)[O-])[C@@H](O)[C@H]1O.[H+]
Status: approved, chemically balanced.
Cross-references: EcoCyc UROPORIIIMETHYLTRANSA-RXN; MetaCyc UROPORIIIMETHYLTRANSA-RXN; KEGG R07237
Comment: RHEA:19089 part of RHEA:32459

Enzymes curated in Swiss-Prot (2 proteins, 2 organisms):
- Methanobacterium ivanovii: cobA, Uroporphyrinogen-III C-methyltransferase (P29564; physiological direction left-to-right; experimental; PMID:1856165)
- Sinorhizobium sp: cobA, Uroporphyrinogen-III C-methyltransferase (P21631; physiological direction left-to-right; experimental; PMID:2546914)

Literature: PMID:11980703, PMID:2407234
